# gamma-D-glutamyl-L-lysine dipeptidyl-peptidase
EC 3.4.14.13
Class: Hydrolases > Acting on peptide bonds (peptidases) > Dipeptidyl-peptidases and tripeptidyl-peptidases
Also called: YkfC

## Reaction
* The enzyme releases L-Ala-gamma-D-Glu dipeptides from cell wall peptides via cleavage of an L-Ala-gamma-D-Glu!L-Lys bond.

## Reactions in KEGG
* L-Alanyl-gamma-D-glutamyl-L-lysine + H2O <=> L-Alanyl-D-glutamate + L-Lysine (R11190)

## Comment
* The enzyme, characterized from the bacterium Bacillus subtilis, is involved in the recycling of the murein peptide.

## Orthologs
* gamma-D-glutamyl-L-lysine dipeptidyl-peptidase (ykfC, K20742)

## History
* EC 3.4.14.13 created 2015

## References
* Schmidt DM et al. Evolution of enzymatic activities in the enolase superfamily: functional assignment of unknown proteins in Bacillus subtilis and Escherichia coli as L-Ala-D/L-Glu epimerases. Biochemistry 40:15707-15 (2001) PMID:11747447
* Xu Q et al. Structure of the gamma-D-glutamyl-L-diamino acid endopeptidase YkfC from Bacillus cereus in complex with L-Ala-gamma-D-Glu: insights into substrate recognition by NlpC/P60 cysteine peptidases. Acta Crystallogr Sect F Struct Biol Cryst Commun 66:1354-64 (2010) PMID:20944232
